Sulfur Oxidation

ModelSEED biochemistry holds 29 reactions in this class.

Broader classes: Sulfur Compound Metabolism; Inorganic Nutrient Metabolism; Degradation/Utilization/Assimilation

Pathways whose reactions all fall in this class (7):
- sulfite oxidation I (1 reactions)
- sulfite oxidation II (2 reactions)
- sulfur oxidation I (aerobic) (3 reactions)
- sulfur oxidation II (Fe+3-dependent) (2 reactions)
- sulfur oxidation IV (intracellular sulfur) (9 reactions)
- superpathway of sulfur oxidation (Acidianus ambivalens) (15 reactions)
- thiosulfate oxidation II (via tetrathionate) (12 reactions)